MNXR175211: (3R)-3-hydroxyoctanoyl-[acyl-carrier protein] hydro-lyase (oct-2-enoyl-[acyl-carrier protein]-forming)

Reaction: O-(S-3R-hydroxyoctanoylpantetheine-4'-phosphoryl)-L-serine residue (MNXM725896) = (2E)-Octenoyl-[acp] (MNXM728591) + H2O (WATER)
Not balanced or not checked.
Compounds:
- O-(S-3R-hydroxyoctanoylpantetheine-4'-phosphoryl)-L-serine residue (MNXM725896; chebi:78461), C22H39N3O10PS*2, charge -1, SMILES [*]N[C@@H](COP(=O)([O-])OCC(C)(C)[C@@H](O)C(=O)NCCC(=O)NCCSC(=O)C[C@H](O)CCCCC)C([*])=O
- (2E)-Octenoyl-[acp] (MNXM728591; seedM:cpd11471)
- H2O (WATER; mnx:WATER), H2O, charge 0, SMILES [H]O[H]
EC numbers: 4.2.1.59 (3-hydroxyacyl-[acyl-carrier-protein] dehydratase)

The same reaction in each source database:
- ModelSEED rxn18936 ((3R)-3-hydroxyoctanoyl-[acyl-carrier protein] hydro-lyase (oct-2-enoyl-[acyl-carrier protein]-forming); (3R)-3-hydroxyoctanoyl-[acyl-carrier-protein] hydro-lyase; (3R)-3-hydroxyoctanoyl-[acyl-carrier-protein] hydro-lyase (oct-2-enoyl-[acyl-carrier protein]-forming); 3-hydroxyoctanoyl-[acyl-carrier-protein] dehydratase; 4.2.1.59-RXN.c; D-3-hydroxyoctanoyl-[acyl carrier protein] dehydratase; D-3-hydroxyoctanoyl-acyl carrier protein dehydratase; beta-hydroxyoctanoyl thioester dehydratase; beta-hydroxyoctanoyl-ACP-dehydrase; beta-hydroxyoctanoyl-acyl carrier protein dehydrase): 3-Hydroxy-octanoyl-ACPs = H2O + (2E)-Octenoyl-[acp]
